Automatic matches of the figure's words to Homo sapiens gene names (unchecked): GFAP, MTOR, TFEB

Caption: Signaling pathways regulating CMA activity. The calcineurin-NFAT pathway was initially reported to be capable of inducing CMA activation in T cells. Furthermore, this pathway also regulates CMA activity during T cell activation and proliferation. In eukaryotic cells, AMP-activated protein kinase not only regulates autophagy but also induces CMA, which leads to the breakdown of lipid droplets by reducing cytoplasmic lipase activity. In the context of p38-TFEB signaling, p38, which is a serine/threonine kinase of the mitogen-activated protein kinase family, phosphorylates TFEB, thereby inhibiting its activity. This suppression of TFEB activity inhibits NLRP3 inflammasome degradation mediated by CMA, thereby promoting glial cell activation. AKT phosphorylates a downstream substrate of mTOR, which in turn activates mTOR. mTOR is known to negatively regulate autophagic activity. RARα reduces the levels of lysosomal proteins, thereby affecting the interaction between lysosomal proteins Rab11 and Rab, and subsequently limiting CMA activity. The figure was generated using Adobe Illustrator 2021, version 25.0, by Adobe Inc. LAMP2A, lysosome-associated membrane protein 2A; GFAP, glial fibrillary acidic protein; HSC70, heat shock cognate 70; CMA, chaperone-mediated autophagy; AMPK, AMP-activated protein kinase; NFAT, nuclear factor of activated T cells; RARα, retinoic acid receptor alpha; mTOR, mammalian target of rapamycin; TFEB, transcription factor EB; ROS, reactive oxygen species; PI3K/AKT, phosphoinositide 3-kinases/protein kinase B
Paper: Selective protein degradation through chaperone‑mediated autophagy: Implications for cellular homeostasis and disease (Review). Jiahui Huang, et al. Mol Med Rep. 2025 Jan;31(1). PMC11542157, F2
Pathway figure: Signaling pathways regulating CMA activity
